# 8-Geranylchrysin
KEGG compound C11575

## Properties
  Formula: C25H26O4
  Exact mass: 390.1831
  Mol weight: 390.47

## Classification
  Lipids > PK  Polyketides > PK12 Flavonoids > PK1211 Flavones and Flavonols

## Cross-references
  PubChem: 13740
  ChEBI: 2321
  NIKKAJI: J2.775.202K
